ModelSEED biochemistry: compounds

Deoxyschizandrin (cpd17223): formula C24H32O6, charge 0; SMILES COc1cc2c(c(OC)c1OC)-c1c(cc(OC)c(OC)c1OC)CC(C)C(C)C2; InChIKey JEJFTTRHGBKKEI-UHFFFAOYSA-N; KEGG C16951
Dihydrocapsaicin (cpd17224): formula C18H29NO3, charge 0; SMILES COc1cc(CNC(=O)CCCCCCC(C)C)ccc1O; InChIKey XJQPQKLURWNAAH-UHFFFAOYSA-N; synonyms 6,7-Dihydrocapsaicin; 6,7-dihydrocapsaicin; 8-Methyl-N-vanillylnonanamide; 8-methyl dihydrocapsaicin; 8-methyl-N-vanillyl-nonanamide; 8-methyl-N-vanillylnonanamide; Nonanamide, 8-methyl-N-vanillyl-; KEGG C16952; MetaCyc CPD-9185; reaction: Vanillylamine + 8-methylnonanoyl-coA <=> CoA + H+ + Dihydrocapsaicin (rxn59693)
Dihydrocorynantheine (cpd17225): formula C22H29N2O3, charge 1; SMILES CC[C@H]1C[NH+]2CCc3c([nH]c4ccccc34)[C@@H]2C[C@@H]1/C(=C/OC)C(=O)OC; InChIKey NMLUOJBSAYAYEM-CPHCKLLXSA-O; synonyms 18,19-Dihydrocorynantheine; KEGG C16953
Disinomenine (cpd17226): formula C38H46N2O8, charge 2; SMILES COC1=C[C@@H]2[C@@H]3Cc4c(-c5cc(OC)c(O)c6c5C[C@H]5[C@H]7C=C(OC)C(=O)C[C@@]67CC[NH+]5C)cc(OC)c(O)c4[C@]2(CC[NH+]3C)CC1=O; InChIKey AXVVWZONCVUAPP-QULPKBGFSA-P; synonyms Bisinomenine; KEGG C16954
Eucarvone (cpd17227): formula C10H14O, charge 0; SMILES CC1=CC=CC(C)(C)CC1=O; InChIKey QNGQIURXCUHNAT-UHFFFAOYSA-N; KEGG C16955
Evocarpine (cpd17228): formula C23H33NO, charge 0; SMILES CCCC/C=C\CCCCCCCc1cc(=O)c2ccccc2n1C; InChIKey HWFYWIVOYBPLQU-SREVYHEPSA-N; KEGG C16956
Fargesin (cpd17229): formula C21H22O6, charge 0; SMILES COc1ccc([C@H]2OC[C@@H]3[C@H]2CO[C@H]3c2ccc3c(c2)OCO3)cc1OC; InChIKey AWOGQCSIVCQXBT-LYDRAKHJSA-N; KEGG C16957
Fernenol (cpd17230): formula C30H50O, charge 0; SMILES CC(C)[C@H]1CC[C@@H]2[C@]1(C)CC[C@]1(C)[C@H]3CC[C@H]4C(C)(C)[C@@H](O)CC[C@]4(C)C3=CC[C@@]21C; InChIKey VWYANPOOORUCFJ-YHEBVWOXSA-N; KEGG C16958
Furanodiene (cpd17231): formula C15H20O, charge 0; SMILES C/C1=C/CC/C(C)=C/Cc2c(C)coc2C1; InChIKey VMDXHYHOJPKFEK-RZWYOFBOSA-N; KEGG C16959
Furanodienone (cpd17232): formula C15H18O2, charge 0; SMILES C/C1=C\C(=O)c2c(C)coc2C/C(C)=C/CC1; InChIKey XVOHELPNOXGRBQ-NXAIOARDSA-N; KEGG C16960
Gamabufogenin (cpd17233): formula C24H34O5, charge 0; SMILES C[C@]12CC[C@H](O)C[C@H]1CC[C@@H]1[C@@H]2[C@H](O)C[C@]2(C)[C@@H](c3ccc(=O)oc3)CC[C@]12O; InChIKey FMTLOAVOGWSPEF-KJRPADTMSA-N; synonyms Gamabufotalin; KEGG C16962
Gardoside (cpd17234): formula C16H21O10, charge -1; SMILES C=C1[C@H]2[C@H](O[C@@H]3O[C@H](CO)[C@@H](O)[C@H](O)[C@H]3O)OC=C(C(=O)[O-])[C@H]2C[C@@H]1O; InChIKey JSKCJJNYSGWZDU-RQJSCMEKSA-M; KEGG C16963
Gastrodin (cpd17235): formula C13H18O7, charge 0; SMILES OCc1ccc(O[C@@H]2O[C@H](CO)[C@@H](O)[C@H](O)[C@H]2O)cc1; InChIKey PUQSUZTXKPLAPR-UJPOAAIJSA-N; synonyms 4-(Hydroxymethyl)phenyl-beta-D-glucopyranoside; KEGG C16964
Genipin 1-beta-gentiobioside (cpd17236): formula C23H34O15, charge 0; SMILES COC(=O)C1=CO[C@@H](O[C@@H]2O[C@H](CO[C@@H]3O[C@H](CO)[C@@H](O)[C@H](O)[C@H]3O)[C@@H](O)[C@H](O)[C@H]2O)[C@@H]2C(CO)=CC[C@H]12; InChIKey FYZYXYLPBWLLGI-AUOPOVQUSA-N; KEGG C16965
Germacrone (cpd17237): formula C15H22O, charge 0; SMILES CC(C)=C1C/C=C(\C)CC/C=C(\C)CC1=O; InChIKey CAULGCQHVOVVRN-SWZPTJTJSA-N; KEGG C16966
Glutinone (cpd17238): formula C30H48O, charge 0; SMILES CC1(C)CC[C@]2(C)CC[C@]3(C)[C@H]4CC=C5[C@@H](CCC(=O)C5(C)C)[C@]4(C)CC[C@@]3(C)[C@@H]2C1; InChIKey XUPCBKGIPJPDGW-VZTATICASA-N; synonyms Alnusenone; KEGG C16967
Glycyrol (cpd17239): formula C21H18O6, charge 0; SMILES COc1c(CC=C(C)C)c(O)cc2oc(=O)c3c4ccc(O)cc4oc3c12; InChIKey LWESBHWAOZORCQ-UHFFFAOYSA-N; synonyms Neoglycyrol; KEGG C16968
Bufotalidin (cpd17240): formula C24H32O6, charge 0; SMILES C[C@]12CC[C@H]3[C@@H](CC[C@]4(O)C[C@@H](O)CC[C@]34C=O)[C@@]1(O)CC[C@@H]2c1ccc(=O)oc1; InChIKey TVKPTWJPKVSGJB-XHCIOXAKSA-N; synonyms Hellebrigenin; KEGG C16969
Hinesol (cpd17241): formula C15H26O, charge 0; SMILES CC1=CCC[C@H](C)[C@@]12CC[C@@H](C(C)(C)O)C2; InChIKey ICWHTQRTTHCUHW-GZBFAFLISA-N; KEGG C16970
Hirsuteine (cpd17242): formula C22H27N2O3, charge 1; SMILES C=C[C@H]1C[NH+]2CCc3c([nH]c4ccccc34)[C@H]2C[C@@H]1/C(=C\OC)C(=O)OC; InChIKey TZUGIFAYWNNSAO-AZQGJTAVSA-O; KEGG C16971
Hirsutine (cpd17243): formula C22H29N2O3, charge 1; SMILES CC[C@H]1C[NH+]2CCc3c([nH]c4ccccc34)[C@H]2C[C@@H]1/C(=C\OC)C(=O)OC; InChIKey NMLUOJBSAYAYEM-AZQGJTAVSA-O; KEGG C16972
Isoarborinol (cpd17244): formula C30H50O, charge 0; SMILES CC(C)[C@@H]1CC[C@H]2[C@@]1(C)CC[C@@]1(C)[C@@H]3CC[C@H]4C(C)(C)[C@@H](O)CC[C@]4(C)C3=CC[C@]21C; InChIKey VWYANPOOORUCFJ-MBVQSDBHSA-N; synonyms (+)-isoarborinol; (3S,3aS,5aS,9R,11aS,13aR)-3-Isopropyl-3a,5a,8,8,11a,13a-hexamethyl-2,3,3a,4,5,5a,5b,6,7,7a,8,9,10,11,11a,13,13a,13b-octadecahydro-1H-cyclopenta[a]chrysen-9-ol; 3beta-arborinol; D:C-friedo-B':A'-neogammacer-9(11)-en-3-ol, (3beta,8beta,13beta,14alpha,17beta,18alpha,21beta)-; arborinol B; KEGG C16973; MetaCyc CPD-15243; reaction: Squalene 2,3-oxide => Isoarborinol (rxn41497)
Isocyperol (cpd17245): formula C15H24O, charge 0; SMILES C=C(C)[C@@H]1CC[C@@]2(C)CC[C@@H](O)C(=C)[C@@H]2C1; InChIKey CZFHAODYOVXPIQ-BARDWOONSA-N; KEGG C16974
Isoelemicin (cpd17246): formula C12H16O3, charge 0; SMILES C/C=C/c1cc(OC)c(OC)c(OC)c1; InChIKey RRXOQHQFJOQLQR-AATRIKPKSA-N; KEGG C16975
Isoimperatorin (cpd17247): formula C16H14O4, charge 0; SMILES CC(C)=CCOc1c2ccoc2cc2oc(=O)ccc12; InChIKey IGWDEVSBEKYORK-UHFFFAOYSA-N; KEGG C16976
Isokobusone (cpd17248): formula C14H22O2, charge 0; SMILES C=C1CC[C@@H]2[C@H](CC2(C)C)C(=O)CC[C@@H]1O; InChIKey BSFUDCIRZBAPDS-TUAOUCFPSA-N; KEGG C16977
Isoliquiritin (cpd17249): formula C21H22O9, charge 0; SMILES O=C(/C=C/c1ccc(O[C@@H]2O[C@H](CO)[C@@H](O)[C@H](O)[C@H]2O)cc1)c1ccc(O)cc1O; InChIKey YNWXJFQOCHMPCK-LXGDFETPSA-N; KEGG C16978
Isomangiferin (cpd17250): formula C19H16O11, charge -2; SMILES O=c1c2cc(O)c([O-])cc2oc2c([C@@H]3O[C@H](CO)[C@@H](O)[C@H](O)[C@H]3O)c([O-])cc(O)c12; InChIKey CDYBOKJASDEORM-HBVDJMOISA-L; KEGG C16979
Isorhynchophylline (cpd17251): formula C22H29N2O4, charge 1; SMILES CC[C@H]1C[NH+]2CC[C@@]3(C(=O)Nc4ccccc43)[C@@H]2C[C@@H]1/C(=C\OC)C(=O)OC; InChIKey DAXYUDFNWXHGBE-VKCGGMIFSA-O; KEGG C16980
Lespenefril (cpd17252): formula C27H30O14, charge 0; SMILES C[C@@H]1O[C@@H](Oc2cc(O)c3c(=O)c(O[C@@H]4O[C@@H](C)[C@H](O)[C@@H](O)[C@H]4O)c(-c4ccc(O)cc4)oc3c2)[C@H](O)[C@H](O)[C@H]1O; InChIKey PUPKKEQDLNREIM-QNSQPKOQSA-N; synonyms Kaempferitrin; Kaempferol-dirhamnoside; KEGG C16981
Kakuol (cpd17253): formula C10H10O4, charge 0; SMILES CCC(=O)c1cc2c(cc1O)OCO2; InChIKey SLLMHZXMVHNZOR-UHFFFAOYSA-N; synonyms Kakoul; KEGG C16982
Kobusone (cpd17254): formula C14H22O2, charge 0; SMILES CC1(C)C[C@@H]2C(=O)CC[C@@H]3O[C@]3(C)CC[C@H]21; InChIKey UETZJEZFLKASPR-HEQLZXTPSA-N; KEGG C16983
Laurolitsine (cpd17255): formula C18H20NO4, charge 1; SMILES COc1cc2c(cc1O)C[C@@H]1[NH2+]CCc3cc(O)c(OC)c-2c31; InChIKey KYVJVURXKAZJRK-LBPRGKRZSA-O; KEGG C16984
Leonurine (cpd17256): formula C14H22N3O5, charge 1; SMILES COc1cc(C(=O)OCCCC[NH+]=C(N)N)cc(OC)c1O; InChIKey WNGSUWLDMZFYNZ-UHFFFAOYSA-O; synonyms Norboldine; KEGG C16985
Licoricidin (cpd17257): formula C26H32O5, charge 0; SMILES COc1c(CC=C(C)C)c(O)cc2c1C[C@H](c1ccc(O)c(CC=C(C)C)c1O)CO2; InChIKey GBRZTUJCDFSIHM-KRWDZBQOSA-N; KEGG C16986
Ligustilide (cpd17258): formula C12H14O2, charge 0; SMILES CCC/C=C1\OC(=O)C2=C1CCC=C2; InChIKey IQVQXVFMNOFTMU-FLIBITNWSA-N; KEGG C16987
Linderene (cpd17259): formula C15H18O2, charge 0; SMILES C=C1[C@H]2C[C@H]2[C@]2(C)Cc3occ(C)c3[C@H](O)[C@@H]12; InChIKey XRDJYSVGPBJZSG-PSDLAXTLSA-N; synonyms Linderenol; KEGG C16988
Liquiritin (cpd17260): formula C21H22O9, charge 0; SMILES O=C1C[C@@H](c2ccc(O[C@@H]3O[C@H](CO)[C@@H](O)[C@H](O)[C@H]3O)cc2)Oc2cc(O)ccc21; InChIKey DEMKZLAVQYISIA-ZRWXNEIDSA-N; synonyms 4'-O-beta-D-glucopyranosyl-7-hydroxyflavan-4-one; 7-Hydroxyflavanone 4'-O-glucoside; Liquiritigenin-4'-beta-glucoside; Liquiritoside; KEGG C16989; MetaCyc CPD-21623
Lupenone (cpd17261): formula C30H48O, charge 0; SMILES C=C(C)[C@@H]1CC[C@]2(C)CC[C@]3(C)[C@H](CC[C@@H]4[C@@]5(C)CCC(=O)C(C)(C)[C@@H]5CC[C@]43C)[C@@H]12; InChIKey GRBHNQFQFHLCHO-BHMAJAPKSA-N; KEGG C16990
Magnocurarine (cpd17262): formula C19H24NO3, charge 1; SMILES COc1cc2c(cc1O)[C@@H](Cc1ccc(O)cc1)[N+](C)(C)CC2; InChIKey CLWOXNLVWMXBRD-QGZVFWFLSA-O; KEGG C16991
Callinecdysone A (cpd17263): formula C27H44O7, charge 0; SMILES CC(CO)CC[C@@H](O)C(C)(O)[C@H]1CC[C@@]2(O)C3=CC(=O)[C@@H]4C[C@@H](O)[C@@H](O)C[C@]4(C)C3CC[C@]12C; InChIKey JQNVCUBPURTQPQ-SVDHVIHQSA-N; KEGG C16992
Ectocarpen (cpd17264): formula C11H16, charge 0; SMILES CC/C=C\[C@@H]1C=CCC=CC1; InChIKey KIFXGGYCNMHCSX-DZHRUPLWSA-N; KEGG C16993
Anthopleurine (cpd17265): formula C7H15NO4, charge 0; SMILES C[N+](C)(C)C[C@H](O)[C@@H](O)C(=O)[O-]; InChIKey ZOPACRMLVDFSGJ-NTSWFWBYSA-N; KEGG C16994
Methyl palmitate (cpd17266): formula C17H34O2, charge 0; SMILES CCCCCCCCCCCCCCCC(=O)OC; InChIKey FLIACVVOZYBSBS-UHFFFAOYSA-N; synonyms a methylhexadecanoic acid; KEGG C16995; MetaCyc Methylhexadecanoates
Methyl nigakinone (cpd17267): formula C16H12N2O3, charge 0; SMILES COc1c(OC)c2nccc3c4ccccc4n(c1=O)c23; InChIKey ATONBUGCNDSBBC-UHFFFAOYSA-N; KEGG C16996
Michelalbine (cpd17268): formula C17H16NO3, charge 1; SMILES O[C@@H]1c2ccccc2-c2c3c(cc4c2[C@@H]1[NH2+]CC4)OCO3; InChIKey CKIYSMRPIBQTHQ-JKSUJKDBSA-O; KEGG C16997
Pavoninin 1 (cpd17269): formula C37H59NO9, charge 0; SMILES CC(=O)N[C@H]1[C@H](O[C@@H]2C=C3CC(=O)CC[C@]3(C)[C@@H]3CC[C@@]4(C)[C@H](CC[C@@H]4[C@H](C)CCC[C@@H](C)COC(C)=O)[C@H]32)O[C@H](CO)[C@@H](O)[C@@H]1O; InChIKey HBXZZTKJBHKPAZ-KKNRGALGSA-N; KEGG C16998
Morroniside (cpd17271): formula C17H26O11, charge 0; SMILES COC(=O)C1=CO[C@@H](O[C@@H]2O[C@H](CO)[C@@H](O)[C@H](O)[C@H]2O)[C@@H]2[C@H](C)O[C@@H](O)C[C@H]12; InChIKey YTZSBJLNMIQROD-SFBCHFHNSA-N; KEGG C17000
Neocnidilide (cpd17272): formula C12H18O2, charge 0; SMILES CCCC[C@@H]1OC(=O)C2=CCCC[C@H]21; InChIKey UPJFTVFLSIQQAV-KOLCDFICSA-N; KEGG C17002
Neogitogenin (cpd17273): formula C27H44O4, charge 0; SMILES C[C@H]1CC[C@@]2(OC1)O[C@H]1C[C@H]3[C@@H]4CC[C@H]5C[C@@H](O)[C@H](O)C[C@]5(C)[C@H]4CC[C@]3(C)[C@H]1[C@@H]2C; InChIKey FWCXELAAYFYCSR-HJXRQQMRSA-N; KEGG C17003
Callytriol C (cpd17274): formula C23H24O3, charge 0; SMILES C#C/C=C\C(O)CCC/C=C\C#CC#CCCCC#CC#CC(O)CO; InChIKey MCGQEEDLOVPSRE-WUYTVGJRSA-N; KEGG C17005
Axisothiocyanate 3 (cpd17275): formula C16H25NS, charge 0; SMILES CC1=C[C@]2(CC1)[C@H](C)CC[C@@H](C(C)C)[C@H]2N=C=S; InChIKey QEUKPIZJCSOXDW-QKPAOTATSA-N; KEGG C17007
Mycalamide A (cpd17276): formula C24H41NO10, charge 0; SMILES C=C1C[C@](OC)([C@H](O)C(=O)N[C@H]2OCO[C@H]3[C@@H]2OC(C[C@H](O)CO)C(C)(C)[C@@H]3OC)O[C@H](C)[C@@H]1C; InChIKey IJASURGZDJYQGF-RVCTYALJSA-N; KEGG C17008
Mycalamide B (cpd17277): formula C25H43NO10, charge 0; SMILES C=C1C[C@](OC)([C@H](O)C(=O)N[C@H]2OCO[C@H]3[C@@H]2OC(C[C@@H](CO)OC)C(C)(C)[C@@H]3OC)O[C@H](C)[C@@H]1C; InChIKey AAABMNXUOFPYQK-WMBKCNCTSA-N; KEGG C17009
Leonuridine (cpd17279): formula C15H24O9, charge 0; SMILES CC1(O)CC(O)C2C=COC(O[C@@H]3O[C@H](CO)[C@@H](O)[C@H](O)[C@H]3O)C21; InChIKey VELYAQRXBJLJAK-MJSCJBMMSA-N; KEGG C17011
Nemertelline (cpd17280): formula C20H14N4, charge 0; SMILES c1cncc(-c2cc(-c3cccnc3-c3cccnc3)ccn2)c1; InChIKey SWWRILUGNLIYGG-UHFFFAOYSA-N; KEGG C17016
Navenone A (cpd17283): formula C15H15NO, charge 0; SMILES CC(=O)/C=C/C=C/C=C/C=C/c1cccnc1; InChIKey MJNYHZWCFFQCRW-ZUFLRRBNSA-N; KEGG C17019
Navenone B (cpd17284): formula C16H16O, charge 0; SMILES CC(=O)/C=C/C=C/C=C/C=C/c1ccccc1; InChIKey ZEWIVXFRPUFJSZ-TZMGHXHMSA-N; KEGG C17020
Navenone C (cpd17285): formula C16H16O2, charge 0; SMILES CC(=O)/C=C/C=C/C=C/C=C/c1ccc(O)cc1; InChIKey ONNZAZQZGRSKKD-VTXBTNDESA-N; KEGG C17021
Mosesin 4 (cpd17288): formula C35H60O10, charge 0; SMILES CC(=O)OC[C@H](C)CCC[C@@H](C)[C@H]1CCC2C3C(C[C@H](O)[C@@]21C)[C@@]1(C)CC[C@@H](O)C[C@H]1C[C@H]3O[C@@H]1O[C@H](CO)[C@H](O)[C@H](O)[C@H]1O; InChIKey WEAIGSXIPHVINK-IISMKYRPSA-N; KEGG C17024
Holothurin (cpd17289): formula C50H82O26S, charge 0; KEGG C17025
L-Pyrrolysyl-tRNA(Pyl) (cpd17290): formula C27H43N3O18P2R3, charge -1; KEGG C17027; reaction: ATP + Pyrrolysine + tRNA(Pyl) <=> PPi + AMP + L-Pyrrolysyl-tRNA(Pyl) (rxn14187)